Differentially expressed genes induced in the chronic obstructive pulmonary disease canonical pathway
Delineation of the HPV11E6 and HPV18E6 Pathways in Initiating Cellular Transformation. Lamech M. Mwapagha, et al. Front Oncol. 2017;7:258. PMC5672010, F7

Differentially expressed genes induced in the chronic obstructive pulmonary disease canonical pathway. (A) HPV11E6 induced the upregulation of CXCL2 gene only, while HPV18E6 induced the upregulation of IL8, MMP1, and MMP9 genes (B). Red shading indicates genes that are upregulated while the unshaded genes were not identified as differentially expressed by HPVE6 but were rather integrated into the computationally generated pathway on the basis of the evidence stored in the IPA knowledge memory indicating a relevance to this pathway.
